Organism: Homo sapiens

Subunits
Breast cancer type 1 susceptibility protein (BRCA1, UniProt P38398), EC 6.3.2.-. E3 ubiquitin-protein ligase that specifically mediates the formation of 'Lys-6'-linked polyubiquitin chains and plays a central role in DNA repair by facilitating cellular responses to DNA damage. It is unclear whether it also mediates the formation of other types of polyubiquitin chains. The E3 ubiquitin-protein ligase activity is required for its tumor suppressor function. The BRCA1-BARD1 heterodimer coordinates a diverse range of cellular pathways such as DNA damage repair, ubiquitination and transcriptional regulation to maintain genomic stability. Regulates centrosomal microtubule nucleation. Required for normal cell cycle progression from G2 to mitosis. Required for appropriate cell cycle arrests after ionizing irradiation in both the S-phase and the G2 phase of the cell cycle. Involved in transcriptional regulation of P21 in response to DNA damage. Required for FANCD2 targeting to sites of DNA damage. May function as a transcriptional regulator. Inhibits lipid synthesis by binding to inactive phosphorylated ACACA and preventing its dephosphorylation. Contributes to homologous recombination repair (HRR) via its direct interaction with PALB2, fine-tunes recombinational repair partly through its modulatory role in the PALB2-dependent loading of BRCA2-RAD51 repair machinery at DNA breaks. Component of the BRCA1-RBBP8 complex which regulates CHEK1 activation and controls cell cycle G2/M checkpoints on DNA damage via BRCA1-mediated ubiquitination of RBBP8.
C-terminal-binding protein 1 (CTBP1, UniProt Q13363), EC 1.1.1.-. Involved in controlling the equilibrium between tubular and stacked structures in the Golgi complex. Functions in brown adipose tissue (BAT) differentiation. Corepressor targeting diverse transcription regulators such as GLIS2. Has dehydrogenase activity
DNA endonuclease RBBP8 (RBBP8, UniProt Q99708), EC 3.1.-.-. Endonuclease that cooperates with the MRE11-RAD50-NBN (MRN) complex in processing meiotic and mitotic double-strand breaks (DSBs) by ensuring both resection and intrachromosomal association of the broken ends. Functions downstream of the MRN complex and ATM, promotes ATR activation and its recruitment to DSBs in the S/G2 phase facilitating the generation of ssDNA. Component of the BRCA1-RBBP8 complex that regulates CHEK1 activation and controls cell cycle G2/M checkpoints on DNA damage. Promotes microhomology-mediated alternative end joining (A-NHEJ) during class-switch recombination and plays an essential role in chromosomal translocations.

Enzyme or complex: BRCA1-CtIP-CtBP complex